Protein: ubc13
Species: Schizosaccharomyces pombe
Database: Gene Ontology annotations (PomBase)
Regulator gene: SPAC11E3.04c, ubiquitin-conjugating enzyme Ubc13

Targets (1):
- nbr1 (SPBP35G2.11c), protein Nbr1: target of ubiquitin protein ligase activity, mutant phenotype, during or as part of cytoplasm to vacuole targeting by the NVT pathway, PMID 26365378
